Pathway figure: Three possible examples of tumor-specific targeting using E1A fusion proteins
Paper: Fusion of the BCL9 HD2 domain to E1A increases the cytopathic effect of an oncolytic adenovirus that targets colon cancer cells. Christophe Fuerer, et al. BMC Cancer. 2006;6:236-236. PMC1609183, F7

Caption: Three possible examples of tumor-specific targeting using E1A fusion proteins. In each case E1A is fused to a protein domain (X) that binds to a protein normally found at the promoter in increased amounts in tumor cells. Notch Pathway: in the absence of a signal, CSL recruits co-repressors; upon signaling, NotchIC is released, binds to CSL and activates transcription. Hedgehog pathway: in the absence of a signal, Cubitus Interruptus is cleaved to its repressor form; upon signaling, full-length Ci is produced and activates transcription. Hypoxia pathway: in normoxia, HIF1α is degraded; in hypoxia, HIF1α is stabilized, dimerizes with ARNT, binds to DNA and activates transcription.
